Organism: Lactococcus lactis subsp. cremoris (strain MG1363)

Sub-pathway: (4-hydroxyphenyl)pyruvate from prephenate (NAD(+) route)
Step 1 of 1: Prephenate dehydrogenase, gene tyrA (llmg_1927), UniProt P43901, EC 1.3.1.12
  prephenate + NAD(+) = 3-(4-hydroxyphenyl)pyruvate + CO2 + NADH [RHEA:13869]

Pathway: L-tyrosine biosynthesis (amino-acid biosynthesis) in Lactococcus lactis subsp. cremoris (strain MG1363).
